Left side:
- sphing-4-enine-phosphocholine [sphingosine-1-phosphocholine(1+)]: CHEBI:58906; formula C23H50N2O5P, charge 1; SMILES CCCCCCCCCCCCC/C=C/[C@@H](O)[C@@H]([NH3+])COP(=O)([O-])OCC[N+](C)(C)C
- H2O [water]: CHEBI:15377; formula H2O, charge 0; SMILES O
Right side:
- sphing-4-enine [sphingosine(1+)]: CHEBI:57756; formula C18H38NO2, charge 1; SMILES CCCCCCCCCCCCC/C=C/[C@@H](O)[C@@H]([NH3+])CO
- phosphocholine [choline phosphate(1−)]: CHEBI:295975; formula C5H13NO4P, charge -1; SMILES C[N+](C)(C)CCOP(=O)([O-])[O-]
- H(+) [hydron]: CHEBI:15378; formula H, charge 1; SMILES [H+]
Reaction SMILES (left to right): CCCCCCCCCCCCC/C=C/[C@@H](O)[C@@H]([NH3+])COP(=O)([O-])OCC[N+](C)(C)C.[H]O[H]>>CCCCCCCCCCCCC/C=C/[C@@H](O)[C@@H]([NH3+])CO.C[N+](C)(C)CCOP(=O)([O-])[O-].[H+]
Status: approved, chemically balanced.

Enzymes curated in Swiss-Prot (8 proteins, 8 organisms):
- Bos taurus (Bovine): ENPP6, Glycerophosphocholine choline phosphodiesterase ENPP6 (F1N5C8; physiological direction left-to-right; experimental; PMID:23161088)
- Mus musculus (Mouse): Enpp6, Glycerophosphocholine cholinephosphodiesterase ENPP6 (Q8BGN3; physiological direction left-to-right; experimental; PMID:15788404)
- Danio rerio (Zebrafish) (Brachydanio rerio): enpp6, Glycerophosphocholine cholinephosphodiesterase ENPP6 (Q5BKW7; physiological direction left-to-right; by similarity)
- Homo sapiens (Human): ENPP6, Glycerophosphocholine cholinephosphodiesterase ENPP6 (Q6UWR7; physiological direction left-to-right; by similarity)
- Pongo abelii (Sumatran orangutan) (Pongo pygmaeus abelii): ENPP6, Glycerophosphocholine cholinephosphodiesterase ENPP6 (Q5RB45; physiological direction left-to-right; by similarity)
- Rattus norvegicus (Rat): Enpp6, Glycerophosphocholine cholinephosphodiesterase ENPP6 (B0BND0; physiological direction left-to-right; by similarity)
- Sus scrofa (Pig): ENPP6, Glycerophosphocholine cholinephosphodiesterase ENPP6 (Q58D68; physiological direction left-to-right; by similarity)
- Xenopus laevis (African clawed frog): enpp6, Glycerophosphocholine cholinephosphodiesterase ENPP6 (Q6DDP3; physiological direction left-to-right; by similarity)

Literature: PMID:15788404

These participants make up RHEA:41095: sphing-4-enine-phosphocholine + H2O = sphing-4-enine + phosphocholine + H(+)
Specific form of: a sphingosylphosphocholine + H2O = a sphingoid base + phosphocholine + H(+) (RHEA:45296)
